MNXR177815: cis-delta13-3-oxo-C32:1-[acyl-carrier protein] synthase

Reaction: O-[S-(11Z-triacontenoylpantetheine)-4'-phosphoryl]-L-serine residue + Malonyl-acyl-carrierprotein- = O-[S-3-oxo-(13Z-dotriacontenoylpantetheine)-4'-phosphoryl]-L-serine residue + CO2 + Holo-ACP-Synthases
Not balanced or not checked.
Compounds:
- O-[S-(11Z-triacontenoylpantetheine)-4'-phosphoryl]-L-serine residue (MNXM11074; chebi:87868), C44H81N3O9PS*2, charge -1, SMILES [*]N[C@@H](COP(=O)([O-])OCC(C)(C)[C@@H](O)C(=O)NCCC(=O)NCCSC(=O)CCCCCCCCC/C=C\CCCCCCCCCCCCCCCCCC)C([*])=O
- Malonyl-acyl-carrierprotein- (MNXM731940; seedM:cpd11492)
- O-[S-3-oxo-(13Z-dotriacontenoylpantetheine)-4'-phosphoryl]-L-serine residue (MNXM11076; chebi:87869), C46H83N3O10PS*2, charge -1, SMILES [*]N[C@@H](COP(=O)([O-])OCC(C)(C)[C@@H](O)C(=O)NCCC(=O)NCCSC(=O)CC(=O)CCCCCCCCC/C=C\CCCCCCCCCCCCCCCCCC)C([*])=O
- CO2 (MNXM13; chebi:16526), CO2, charge 0, SMILES O=C=O
- Holo-ACP-Synthases (MNXM527166; seedM:cpd27255)
EC numbers: 2.3.1.41 (beta-ketoacyl-[acyl-carrier-protein] synthase I)

The same reaction in each source database:
- ModelSEED rxn26593 (cis-delta13-3-oxo-C32:1-[acyl-carrier protein] synthase; RXN1G-236.c): Malonyl-acyl-carrierprotein- + a cis-delta11-C30:1-[acp] = CO2 + Holo-ACP-Synthases + a cis-delta13-3-oxo-C32:1-[acp]
- ModelSEED rxn38585 (cis-delta13-3-oxo-C32:1-[acyl-carrier protein] synthase; RXN1G-236.e): Malonyl-acyl-carrierprotein- + a cis-delta11-C30:1-[acp] = CO2 + Holo-ACP-Synthases + a cis-delta13-3-oxo-C32:1-[acp]
